Possible Homo sapiens genes, matched automatically to the figure's text: PVR, RAE1, GLS2, SLC1A5, SLC38A1
Possible Mus musculus genes, matched automatically to the figure's text: Pvr, Rae1, Gls2, Slc1a5, Slc38a1, gs, Gs

Caption: Metabolic reprogramming of MM within the TME. Within the TME, MM cells undergo metabolic adaptations and simultaneously drain their microenvironment of vital resources, such as glucose for glycolysis and/or the pentose phosphate pathway and glutamine for glutaminolysis, allowing for rapid cell proliferation. Concomitantly, metabolic reprogramming shapes the TME towards a hypoxic, acidic, and nutrient depleted milieu, thereby negatively influencing anti-MM immune cell performance. Acetyl-CoA, acetyl-coenzyme A; ATP, adenosine triphosphate; BMSC, bone marrow mesenchymal stromal cell; DNAM-1, DNAX accessory molecule-1; Gln, glutamine; GLS, glutaminase; GLUT, glucose transporter; GS, glutamine synthetase; GSH, glutathione (reduced); GSSG, glutathione (oxidized); IFN-γ, interferon-γ; IL, interleukin; KLRK1, killer cell lectin like receptor K1; MΦ, macrophage; MM, multiple myeloma; MCT, monocarboxylate transporter; NAD(P)+/H, nicotinamide adenine dinucleotide (phosphate) oxidized/reduced; NK, natural killer cell; OXPHOS, oxidative phosphorylation; PD-1, programmed cell death protein 1; PD-L1, programmed cell death 1 ligand 1; PPP, pentose phosphate pathway; PVR, poliovirus receptor; RAE-1, ribonucleic acid export-1; SLC1A5, solute carrier family 1 member 5; SLC38A1, solute carrier family 38 member 1; TCA, tricarboxylic acid; TCR, T cell receptor; TNF-α, tumor necrosis factor-α.
Paper: Contribution of the Tumor Microenvironment to Metabolic Changes Triggering Resistance of Multiple Myeloma to Proteasome Inhibitors. Jonas Schwestermann, et al. Front Oncol. 2022;12:899272. PMC9178120, F4
Pathway figure: Contribution of the Tumor Microenvironment to Metabolic Changes Triggering Resistance of Multiple Myeloma to Proteasome Inhibitors
